MNXR101322: M4mpdol flippase

Reaction: alpha D Mannosyl 4 beta D mannosyl diacetylchitobiosyldiphosphodolichol [side 1] = alpha D Mannosyl 4 beta D mannosyl diacetylchitobiosyldiphosphodolichol [side 2]
Mass and charge balanced. Transport between compartments.
Compounds:
- alpha D Mannosyl 4 beta D mannosyl diacetylchitobiosyldiphosphodolichol (MNXM91785; biggM:m4macchitppdol)

The same reaction in each source database:
- BiGG M4MPDOL_ter (M4mpdol flippase): (alpha-D-Mannosyl)4-beta-D-mannosyl-diacetylchitobiosyldiphosphodolichol [endoplasmic reticulum] = (alpha-D-Mannosyl)4-beta-D-mannosyl-diacetylchitobiosyldiphosphodolichol [cytosol]
